Organism: Homo sapiens

Regulation collected from pathway and interaction resources:
- GMNN (Geminin) inhibits [this gene product] [BioGRID, DIP, HINT, HPRD, IntAct, KEGG-MEDICUS, Lit-BM-17, SIGNOR, SPIKE, Wang; PMID 15257290, 17261582, 18617514, 19906994, 22581055, 11125146, 14993212, 16482215, 17318181, 18162579, 21543332, 26496610, 33961781, 15232106, 27107012, 14578910, 15138268, 15855168, 18184650, 20980834, 17145710]
- CDK2 (Cyclin-dependent kinase 2) acts on [this gene product] [ACSN, HINT, HPRD, PhosphoPoint, PhosphoSite, REACH, RLIMS-P, SPIKE, Sparser, iPTMnet, phosphoELM; PMID 15279786, 17102137, 17116885, 17296725, 17303408, 17582221, 17660363, 18590585, 19793801, 7575488, 14993212, 15855168, 26496610, 18053699, 30241373, 34068957, 17145710]
- CDK1 (Cyclin-dependent kinase 1) acts on [this gene product] [ACSN, HPRD, PhosphoPoint, PhosphoSite, SPIKE; PMID 15279786, 17102137, 17116885, 17296725, 17303408, 17582221, 17660363, 18590585, 19793801, 7575488, 14993212, 17145710]
- PCNA (DNA sliding clamp PCNA) activates (majority of sources) or inhibits [this gene product] [BioGRID, ELM, HINT, HPRD, LMPID, SPIKE, Wang; PMID 16362051, 16407242, 16407252, 16482215, 24423875, 16861906, 18162579, 21930785, 26272819, 30301766, 30623174, 19231300]
- CCNA1 (Cyclin-A1) acts on [this gene product] [ACSN, SPIKE; PMID 15279786, 17102137, 17116885, 17296725, 17303408, 17582221, 17660363, 18590585, 19793801, 7575488, 17145710]
- SKP2 (S-phase kinase-associated protein 2) inhibits [this gene product] [HINT, HPRD, SIGNOR, SPIKE; PMID 12840033, 14993212, 18162579, 26496610, 10790373, 17145710]
- MAPK8 (Mitogen-activated protein kinase 8) activates (majority of sources) or inhibits [this gene product] [HPRD, PhosphoSite, REACH, SIGNOR, Sparser, dbPTM, iPTMnet, phosphoELM; PMID 21930785, 32841231, 21856198, 23075259, 18669648]
- CCNA2 (Cyclin-A2) activates [this gene product] [HINT, HPRD, SPIKE, Wang; PMID 14993212, 26496610, 33961781, 17145710]
- E2F1 (Transcription factor E2F1) activates [this gene product] [ACSN, SPIKE; PMID 14990995, 18319725, 19541929]
- E2F4 (Transcription factor E2F4) activates (majority of sources) or inhibits [this gene product] [ACSN, SPIKE; PMID 14990995, 16144839, 18319725]
- [this gene product] ([this gene product]) activates [this gene product] [HPRD, SIGNOR; PMID 14993212, 14672932]
- E2F2 (Transcription factor E2F2) activates [this gene product] [ACSN, SPIKE; PMID 14990995, 18319725]
- E2F3 (Transcription factor E2F3) activates [this gene product] [ACSN, SPIKE; PMID 14990995, 18319725]
- AURKB (Aurora kinase B) acts on [this gene product] [PhosphoSite; PMID 30154187]
- CRBN+CUL4A+DDB1+RBX1 complex inhibits [this gene product] [SIGNOR; PMID 14578910]
- CUL1+RBX1+SKP1 complex inhibits [this gene product] [SIGNOR; PMID 10790373]
- CUL1+RBX1+SKP1+SKP2 complex inhibits [this gene product] [SPIKE; PMID 19231300]
- CUL4A+DDB1+DTL complex inhibits [this gene product] [SPIKE; PMID 19595719]
- CUL4A+DDB1+RBX1 complex inhibits [this gene product] [SPIKE; PMID 16940174]
- Signalling regulators without a cited paper, each acts on [this gene product]: EP300, KAT2B [iPTMnet]; MAPK14 [PhosphoSite]
- Signalling regulators without a cited paper, each activates [this gene product]: MCM9 [Wang]
- E2F4 (Transcription factor E2F4) induces transcription of [this gene product] [DoRothEA-A, ENCODE-proximal, GEREDB, HTRIdb, PAZAR, ReMap, TFactS, DoRothEA confidence A; PMID 14990995, 17531812]
- E2F1 (Transcription factor E2F1) induces transcription of [this gene product] [ARACNe-GTEx, ENCODE-proximal, GEREDB, TFactS, DoRothEA confidence A; PMID 14990995]
- E2F2 (Transcription factor E2F2) induces transcription of [this gene product] [ARACNe-GTEx, GEREDB, TFactS, DoRothEA confidence A; PMID 14990995]
- ESR1 (Estrogen receptor) regulates transcription of [this gene product] [HTRIdb; PMID 18414489]
- KLF5 (Krueppel-like factor 5) induces transcription of [this gene product] [ExTRI, NTNU.Curated; PMID 21566082]
- Phosphorylation at Thr7 by AURKB [PhosphoSite]
- Phosphorylation at Thr29 by CDK2 [HPRD, PhosphoSite, REACH, RLIMS-P, Sparser, phosphoELM; PMID 15855168, 18053699, 30241373, 34068957]; MAPK8 [HPRD, PhosphoSite, REACH, SIGNOR, Sparser, dbPTM, phosphoELM; PMID 21856198, 23075259, 18669648]
- Phosphorylation at Ser31 by CDK2 [HPRD, PhosphoSite, phosphoELM]
- Phosphorylation at Thr102 by AURKB [PhosphoSite]
- Phosphorylation at Ser143 by AURKB [PhosphoSite]
- Phosphorylation at Thr358 by AURKB [PhosphoSite]
- Phosphorylation at Ser391 by MAPK8 [PhosphoSite, SIGNOR; PMID 21930785]; MAPK14 [PhosphoSite]
- Phosphorylation at Thr402 by MAPK8 [PhosphoSite]; CDK1 [PhosphoSite]; MAPK14 [PhosphoSite]
- Phosphorylation at Thr406 by MAPK8 [PhosphoSite]; CDK1 [PhosphoSite]; MAPK14 [PhosphoSite]
- Phosphorylation at Ser411 by MAPK8 [PhosphoSite]; CDK1 [PhosphoSite]; MAPK14 [PhosphoSite]
- Phosphorylation at Ser491 by MAPK8 [PhosphoSite, SIGNOR; PMID 21930785]; MAPK14 [PhosphoSite]
- Binding partners, no direction known: CDC5L [HPRD, Lit-BM-17; PMID 15232106]; CDC6 [HINT, HPRD, IntAct, Lit-BM-17, SPIKE; PMID 14672932, 18162579, 15232106, 17145710]; DDB1 [BioGRID, Lit-BM-17; PMID 22451935, 15448697]; DTL [BioGRID, ELM, HINT, LMPID; PMID 24906324, 16861906, 21930785, 26272819]; MCM6 [BioGRID, HINT, HPRD, IntAct, Lit-BM-17; PMID 22140117, 12192004, 20202939, 21099365, 26496610, 18162579, 18184650]; ORC1 [HPRD, Lit-BM-17, SPIKE; PMID 15232106]; ORC2 [HPRD, Lit-BM-17, SPIKE; PMID 15232106]

Intercellular roles and location: intracellular

Target: CDT1
Identifier: Q9H211
Protein name: DNA replication factor Cdt1